nucleoside-diphosphate kinase
Rhea reaction RHEA:27678

Enzyme classification: EC 2.7.4.6, nucleoside-diphosphate kinase
Equation: dCDP + ATP = dCTP + ADP
Participants:
- dCDP [dCDP(3−)]: CHEBI:58593; formula C9H12N3O10P2, charge -3; SMILES Nc1ccn([C@H]2C[C@H](O)[C@@H](COP(=O)([O-])OP(=O)([O-])[O-])O2)c(=O)n1
- ATP [ATP(4−)]: CHEBI:30616; formula C10H12N5O13P3, charge -4; SMILES Nc1ncnc2c1ncn2[C@@H]1O[C@H](COP(=O)([O-])OP(=O)([O-])OP(=O)([O-])[O-])[C@@H](O)[C@H]1O
- dCTP [dCTP(4−)]: CHEBI:61481; formula C9H12N3O13P3, charge -4; SMILES Nc1ccn([C@H]2C[C@H](O)[C@@H](COP(=O)([O-])OP(=O)([O-])OP(=O)([O-])[O-])O2)c(=O)n1
- ADP [ADP(3−)]: CHEBI:456216; formula C10H12N5O10P2, charge -3; SMILES Nc1ncnc2c1ncn2[C@@H]1O[C@H](COP(=O)([O-])OP(=O)([O-])[O-])[C@@H](O)[C@H]1O
Reaction SMILES (left to right): [H][C@]1(COP(=O)([O-])OP(=O)([O-])[O-])O[C@@]([H])(N2C=CC(N)=NC2=O)C[C@@H]1O.NC1=NC=NC2=C1N=CN2[C@@H]1O[C@H](COP(=O)([O-])OP(=O)([O-])OP(=O)([O-])[O-])[C@@H](O)[C@H]1O>>NC1=NC(=O)N([C@H]2C[C@H](O)[C@@H](COP(=O)([O-])OP(=O)([O-])OP(=O)([O-])[O-])O2)C=C1.NC1=NC=NC2=C1N=CN2[C@@H]1O[C@H](COP(=O)([O-])OP(=O)([O-])[O-])[C@@H](O)[C@H]1O
Status: approved, chemically balanced.
Cross-references: EcoCyc DCDPKIN-RXN; MetaCyc DCDPKIN-RXN; Reactome R-HSA-482804.6; Reactome R-HSA-9605496.1; Reactome R-HSA-482812.7; KEGG R02326
Specific form of: a 2'-deoxyribonucleoside 5'-diphosphate + ATP = a 2'-deoxyribonucleoside 5'-triphosphate + ADP (RHEA:44640)

Enzymes curated in Swiss-Prot (16 proteins, 7 organisms):
- Columba livia (Rock dove): NME4, Nucleoside diphosphate kinase D, mitochondrial (P87355; physiological direction right-to-left; experimental; PMID:9305928)
- Homo sapiens (Human): NME4, Nucleoside diphosphate kinase D, mitochondrial (O00746; physiological direction right-to-left; by similarity); NME1, Nucleoside diphosphate kinase A (P15531; physiological direction left-to-right; experimental; PMID:33903070); AK4, Adenylate kinase 4, mitochondrial (P27144; experimental; PMID:23416111); AK9, Adenylate kinase 9 (Q5TCS8; experimental; PMID:23416111)
- Bos taurus (Bovine): NME1, Nucleoside diphosphate kinase A (P52175; physiological direction left-to-right; by similarity); AK4, Adenylate kinase 4, mitochondrial (Q0VCP1; by similarity)
- Canis lupus familiaris (Dog) (Canis familiaris): NME1, Nucleoside diphosphate kinase A (Q50KA9; physiological direction left-to-right; by similarity)
- Mus musculus (Mouse): Ak9, Adenylate kinase 9 (G3UYQ4; by similarity); Nme1, Nucleoside diphosphate kinase A (P15532; physiological direction left-to-right; by similarity); Ak4, Adenylate kinase 4, mitochondrial (Q9WUR9; by similarity); Nme4, Nucleoside diphosphate kinase D, mitochondrial (Q9WV84; physiological direction right-to-left; by similarity)
- Pongo abelii (Sumatran orangutan) (Pongo pygmaeus abelii): AK4, Adenylate kinase 4, mitochondrial (Q5R421; by similarity); NME1, Nucleoside diphosphate kinase A (Q5RC56; physiological direction left-to-right; by similarity)
- Rattus norvegicus (Rat): Nme1, Nucleoside diphosphate kinase A (Q05982; physiological direction left-to-right; by similarity); Ak4, Adenylate kinase 4, mitochondrial (Q9WUS0; by similarity)

Literature: PMID:1659321, PMID:23416111
